Oculodentodigital dysplasia
KEGG disease H00449
Category: Congenital malformation

Oculodentodigital dysplasia (ODDD) is an inherited disorder involving characteristic facial appearance and abnormalities of eyes, teeth, and limbs. The disease is inherited in both an autosomal dominant and recessive fashion. ODDD is caused by mutations in the gap junction alpha 1 gene.

Genes
GJA1 (gap junction protein alpha 1)

Pathways
Gap junction (hsa04540)

Classification
Human diseases in ICD-11 classification > 20 Developmental anomalies > Multiple developmental anomalies or syndromes > LD27  Syndromes with skin or mucosal anomalies as a major feature

Cross-references
ICD-11: LD27.0Y
MeSH: C563160
OMIM: 164200 257850

References
Frasson M et al. Oculodentodigital dysplasia: study of ophthalmological and clinical manifestations in three boys with probably autosomal recessive inheritance. Ophthalmic Genet 25:227-36 (2004) doi:10.1080/13816810490513424
Paznekas WA et al. GJA1 mutations, variants, and connexin 43 dysfunction as it relates to the oculodentodigital dysplasia phenotype. Hum Mutat 30:724-33 (2009) doi:10.1002/humu.20958
